Type: protein
Organism: Homo sapiens

Targets:
- [this protein] up-regulates EDA2R by binding. PMID 12084975
- [this protein] up-regulates EDAR by binding. PMID 18304980

Regulator: EDA
Identifier: Q92838
Protein name: Ectodysplasin-A